HHF1 (SGD:S000000213)
Organism: Saccharomyces cerevisiae S288C
Type: Gene Ontology causal activity model

Annotated activities:
- HHF1 has DNA binding [author statement supported by traceable reference: PMID 2275823]
- HHF1 acts in chromatin organization [author statement supported by traceable reference: PMID 2275823]
Other statements:
- HHF1 (part of nucleosome) [author statement supported by traceable reference: PMID 2275823]